FZD4 (frizzled family receptor 4)
Signalling relations curated in SPIKE. Organism: Homo sapiens.

Member of: Frizzled (family); frizzled/taste2 (family)
Upstream: NDP activates (+) FZD4 by physical interaction [Seitz 2010, PMID 20427659]
Interacts with: TSPAN12 [PMID 19837033]; DVL2 [PMID 12958364]; ARRB2 [PMID 12958364]; DLG4 (Y2H) [PMID 12067714]